Organism: Homo sapiens
Source: CORUM
Purification: affinity chromatography technology
Reference: PMID 16140033

Subunits (14):
- CTBP1 (C-terminal binding protein 1): C-terminal-binding protein 1
- HDAC1 (histone deacetylase 1): Histone deacetylase 1
- HMG20A (high mobility group 20A): High mobility group protein 20A
- HMG20B (high mobility group 20B): SWI/SNF-related matrix-associated actin-dependent regulator of chromatin subfamily E member 1-related
- HSPA1A (heat shock protein family A (Hsp70) member 1A): Heat shock 70 kDa protein 1A
- HSPA1B (heat shock protein family A (Hsp70) member 1B): Heat shock 70 kDa protein 1B
- KDM1A (lysine demethylase 1A): Lysine-specific histone demethylase 1A
- PHF21A (PHD finger protein 21A): PHD finger protein 21A
- PHF21B (PHD finger protein 21B): PHD finger protein 21B
- RCOR1 (REST corepressor 1): REST corepressor 1
- RCOR3 (REST corepressor 3): REST corepressor 3
- RREB1 (ras responsive element binding protein 1): Ras-responsive element-binding protein 1
- ZMYM2 (zinc finger MYM-type containing 2): Zinc finger MYM-type protein 2
- ZNF217 (zinc finger protein 217): Zinc finger protein 217

Complex: LSD1 complex
CoREST positively regulates LSD1 function, while BHC80 inhibits CoREST/LSD1-mediated demethylation in vitro. These findings suggest that LSD1-mediated histone demethylation is regulated dynamically in vivo. Another subunit of the complex was found in the analysis, which has not been further characterized: Y182.
Functions: nucleus; DNA topological change; histone demethylase activity; negative regulation of DNA-templated transcription; chromosome organization
